MNXR177231: RXN-8437.c

Reaction: fagopyritol B2 + Galactosides = fagopyritol B3
Not balanced or not checked.
Compounds:
- fagopyritol B2 (MNXM11546; metacycM:CPD-8254), C18H32O16, charge 0, SMILES OC[C@H]1O[C@H](OC[C@H]2O[C@H](O[C@H]3[C@@H](O)[C@H](O)[C@H](O)[C@@H](O)[C@@H]3O)[C@H](O)[C@@H](O)[C@H]2O)[C@H](O)[C@@H](O)[C@H]1O
- Galactosides (MNXM737972; seedM:cpd27138), C6H11O6*, charge 0, SMILES [*]OC1O[C@H](CO)[C@H](O)[C@H](O)[C@H]1O
- fagopyritol B3 (MNXM1368701; seedM:cpd25113), C24H42O21, charge 0, SMILES OC[C@H]1O[C@H](OC[C@H]2O[C@H](OC[C@H]3O[C@H](O[C@@H]4[C@H](O)[C@H](O)[C@@H](O)[C@@H](O)[C@@H]4O)[C@H](O)[C@@H](O)[C@H]3O)[C@H](O)[C@@H](O)[C@H]2O)[C@H](O)[C@@H](O)[C@H]1O

The same reaction in each source database:
- ModelSEED rxn24923 (RXN-8437.c): O-alpha-D-galactopyranosyl-(1->6)-O-alpha-D-galactopyranosyl-(1->2)-1D-chiro-inositol + Galactosides = fagopyritol B3
